Type: complex
Organism: Homo sapiens

Curated causal relations that act on it:
1. NXF2 (Nuclear RNA export factor 2) is a component of [this complex].
  Evidence (PMID 23754955; Homo sapiens): The highly conserved, Nxf/Nxt (TAP/p15) RNA nuclear export pathway is important for export of most mRNAs from the nucleus, by interacting with mRNAs and promoting their passage through nuclear pores.
2. NXT2 (NTF2-related export protein 2) is a component of [this complex].
  Evidence (PMID 23754955; Homo sapiens): The highly conserved, Nxf/Nxt (TAP/p15) RNA nuclear export pathway is important for export of most mRNAs from the nucleus, by interacting with mRNAs and promoting their passage through nuclear pores.

Regulated entity: NXF2-NXT2 mRNA nuclear export factor complex
Identifier: SIGNOR-C615
Members: NXT2, NXF2